conserved hypothetical protein (PA2858); also called ybbP

Organism: Pseudomonas aeruginosa PAO1
Location: Cytoplasmic Membrane

Gene Ontology:
Component: membrane